Relations of Homo sapiens PCYT1A in Comparative Toxicogenomics Database, through Pathway Commons
This database curates links between chemicals and genes. Its gene-to-gene pairs are inferred by rule, often only because both genes are linked to the same chemical, so the cited papers may not show a direct effect.

PCYT1A catalyses a step that precedes the step catalysed by ABCB1 [PMID 11147995, 18930839]; ABCB4 [PMID 15696852, 18930839]; AGT [PMID 16003179, 18930839]; LPL [PMID 15910848, 18930839]; PPARD [PMID 18930839, 29289645].
PCYT1A changes the state of CRP [PMID 16962105, 18930839]; GHRL [PMID 15998659, 18930839]; PPY [PMID 15998659, 18930839]; PTEN [PMID 15313215, 18930839]; PYY [PMID 15998659, 18930839].
PCYT1A controls production of phosphatidylcholine(1+) [PMID 18930839]; triglyceride [PMID 18930839].
PCYT1A has its expression controlled by BRCA1 [PMID 25522274].
PCYT1A has its state changed by OGA.
PCYT1A is affected by 17beta-estradiol [PMID 27026707, 31614463]; 2,3,7,8-tetrachlorodibenzodioxine [PMID 17555868]; 4,4'-sulfonyldiphenol [PMID 34186270]; Bisphenol B [PMID 34186270]; FR900359 [PMID 37730182]; N-methyl-4-phenylpyridinium; Resveratrol [PMID 23557933]; U0126 [PMID 12710931]; acrylamide [PMID 32763439]; aristolochic acid A [PMID 33212167]; benzo[a]pyrene [PMID 21632981, 27901495]; bortezomib [PMID 20977926]; caffeine [PMID 35688186]; carmustine [PMID 15980968]; cobalt dichloride [PMID 19320972]; copper(II) sulfate [PMID 19549813]; cyclosporin A [PMID 20106945, 27989131]; doxorubicin [PMID 29803840]; enzyme inhibitor [PMID 23301498]; ivermectin [PMID 32959892]; nickel atom [PMID 24768652, 25583101]; perfluorooctanoic acid [PMID 26879310]; quercetin [PMID 35688186]; ribonucleotide; torcetrapib [PMID 23228038].
PCYT1A is affected by valproic acid [PMID 23179753, 28001369].